Regulon: CIN5 regulon
Organism: Saccharomyces cerevisiae S288c
Source: YEASTRACT+
Targets: 2303 genes: 1239 with DNA binding evidence, 1297 with expression evidence, 233 with both
Sign: positive means that the factor raises the gene's expression
Systematic name: YOR028C
Product: Cin5p

Chip-on-chip (direct evidence; Tan 2008, PMID 18287073). Strain S288c. Condition: SC medium + MMS (methylmethanesulfonate). Genes bound (29):
COS111, NRG1, TIM11, PFA5, DSE1, YGL081W, YGR079W, TRM5, UTP9, NUC1, YJR154W, LTV1, MMP1, AHP1, YLR126C, YLR156W, FRE1, YLR255C, ADE17, HSC82, ICY1, MET2, NOG2, PHM7, RKI1,
RLM1, ALD6, RPC82, TOD6

Chip-on-chip (direct evidence; Lee 2002, PMID 12399584). Strain S288c. Condition: YPD medium; mid-log phase. Genes bound (259):
FLO9, ICS2, YBR178W, SMP1, POF1, YCL046W, AGP1, KCC4, YCR102C, GLT1, UGX2, SFA1, RPP1B, YDL129W, BSC1, ATP16, MCD1, YDR029W, PST2, MRH1, YDR042C, RAD55, SED1, STB3, YAP6,
PRO1, CFT1, YDR338C, HXT6, HXT3, ARO80, APT2, YDR442W, SPG3, PSP1, GNP1, YDR509W, SMT3, HSP31, MAK10, AFG1, YEL045C, UBC8, MIT1, MIG3, KRE29, ERG28, ACA1, VTC1, ALD5,
YER158C, SEC4, VTC2, FZF1, HXK2, SAP4, YPT32, SRM1, BRP1, SEC9, YGR035C, ASK10, MEP1, PEX4, RTS3, MSM1, PBP1, RNR4, YGR182C, TDH3, PHO81, KEL2, SOL4, MGA1, BGL2,
PXP3, YHL042W, YHL041W, SBP1, YHK8, FSH1, YHS7, FUR1, STB5, OYE2, IMA3, SIM1, RPI1, RHO3, SEC24, MET30, SGN1, YIR020C, IMA4, YJL220W, HXT9, YJL218W, IMA5, TOH1, PAM16,
YJL028W, MRX12, CAL4, CBF1, MNN14, IME1, VPS25, URA8, MNS1, NMD5, RPS4A, YJR146W, HMS2, PGU1, YJR157W, LOT5, FAS1, APE2, LTV1, RMA1, YKL131W, KTI12, SLD2, YKL107W, APE1,
CYT2, LHS1, PRI2, MMO1, NFU1, GAP1, CCP1, GPT2, SIR1, MHT1, MMP1, YLL054C, YLL053C, AQY2, LMO1, MMM1, YLR001C, YLR031W, SMF3, BUD20, EMP46, GAL2, YPS3, ECM22, RPS28B,
ACO1, CDC25, CHS5, MID2, STE11, BER1, INA1, COS3, YML131W, NDI1, SOK2, CCS1, ISF1, YMR082C, YMR172C-A, ECM5, MMT1, COA6, YMR245W, FAA4, YMR265C, PPA2, RIT1, FET4, ZWF1,
MGS1, RHO5, YNL179C, RPS3, YNL146W, TOP2, TCB2, CSS3, IMA2, HXT11, FRE7, GRE2, RRI2, MSN1, SHR5, MAM3, GPD2, DDR2, ROD1, YOR019W, STI1, YOR029W, STD1, RSB1, YOR050C,
GAC1, WTM2, WTM1, RAX1, MCH5, DGK1, YOR314W, SFG1, COT1, YOR318C, TYE7, RDR1, FRE3, YPL277C, SET6, BEM4, TIM50, YPL062W, ALD6, HAL1, CMR3, YPR014C, TIF6, ARP7, YPR064W,
ROX1, THI22, AXL1, CTR1, YPR126C, YPR148C, DPM1, ATP8, CDC19, YAL037W, YBL044W, ECM13, PET9, YBL029W, DSF2, FLR1, YBR053C, YRO2, TAT1, ALG14, YBR071W, ECM8, PRY3, ICS3, BET4,
MAD2, VPS53, EMT5, HXT12, AAP1, SNR37, SNR57, SUF4, YNCF0008C

Chip-on-chip (direct evidence; Harbison 2004, PMID 15343339). Strain S288c. Genes bound (70):
FLO9, DER1, DUR12, YBR209W, PCA1, HSP30, YCR102C, PRR2, VTC5, HSP31, SEC9, NMA2, YGR011W, ENP2, TRX2, PHO81, RIE1, PAU13, PXP3, DFP4, NSG1, WSS1, OYE2, PIG2, YJL028W,
ACF4, YJR084W, EFM3, XPT1, YJR154W, PAU16, YKL223W, CYT2, SRX1, NFU1, PTM1, GPX1, SOF1, YEH2, IRC25, RPL15A, YLR030W, YLR460C, VAN1, CCS1, ISF1, YTA12, YMR090W, MSS11, EAR1,
HOT1, YMR172C-A, DDR48, YMR173W-A, YMR265C, RSN1, BDP1, FRE4, MED7, HRT1, CIN5, YOR029W, YPL278C, YPL277C, SDD4, AXL1, HSP26, VPS53, YPL276W, FDH2

Chip-on-chip (direct evidence; Harbison 2004, PMID 15343339). Strain S288c. Condition: YPD medium; mid-log phase. Genes bound (153):
ICS2, AGP1, KCC4, UGX2, SFA1, YDL129W, BSC1, YDR042C, SED1, YAP6, PRO1, CFT1, YDR338C, HXT6, HXT3, APT2, YDR442W, SPG3, PSP1, GNP1, SMT3, MAK10, AFG1, GLY1, YEL045C,
IES6, GLC3, MIG3, KRE29, ACA1, ALD5, VTC2, HXK2, YGR035C, CAF130, THI4, MSM1, PBP1, RNR4, TDH3, KEL2, MGA1, YHL041W, SBP1, FSH1, FUR1, IMA3, RPI1, RHO3, SGN1,
YIR020C, IMA4, HXT9, TOH1, MRX12, CAL4, MNN14, IME1, VPS25, URA8, NMD5, RPS4A, YJR146W, HMS2, HXT16, FAS1, MRP8, RMA1, KTI12, YKL107W, APE1, MMO1, GAP1, CCP1, GPT2,
FLO10, MHT1, MMP1, YLL054C, YLL053C, AQY2, LMO1, MMM1, YLR001C, SMF3, PDC1, BUD20, RPL10, GAL2, YPS3, ECM22, ACO1, MID2, INA1, YML131W, ATR1, YMR082C, MMT1, COA6, FAA4,
RIT1, FET4, RPS3, MFA2, TCB2, IMA2, HXT11, GRE2, MSN1, ZEO1, MAM3, GPD2, DDR2, YOR019W, STD1, RSB1, GAC1, WTM1, YOR302W, CPA1, MCH5, DGK1, SFG1, FAA1, FRE3,
SET6, YPL062W, ALD6, CMR3, YPR014C, GLN1, ROX1, CTR1, KRE6, GDB1, YAL037W, ECM13, PET9, YBL029W, DSF2, FLR1, YRO2, ALG14, YBR071W, ICS3, NET1, BET4, MAD2, YIL171W, HXT12,
YPR158C-D, YPR158C-C, AAP1

Chip-on-chip (direct evidence; Workman 2006, PMID 16709784). Strain S288c. Genes bound (136):
EHT1, POF1, OCA4, YDL129W, BSC1, SED1, NUP42, PRO1, CFT1, APT2, PSP1, GNP1, SMT3, GLY1, IES6, MIG3, KRE29, ACA1, SPO73, ALD5, VTC2, HXK2, YGL188C, TOS8, YGR035C,
MSM1, RNR4, KEL2, MGA1, BGL2, ARN1, FSH1, COX6, FUR1, OYE2, POG1, RPI1, RHO3, XBP1, SGA1, FLO11, MRS1, TOH1, MRX12, CAL4, GPI14, IME1, RPL43B, VPS25, URA8,
NMD5, RPS4A, HMS2, FAS1, RMA1, KTI12, HAP4, YKL107W, APE1, HSL1, STB6, PHD1, GAP1, MTD1, MHT1, MMP1, YLL054C, YLL053C, AQY2, LMO1, MMM1, YLR001C, RAD5, SMF3, COX12,
GAL2, YPS3, YLR125W, ECM22, CDC25, MID2, INA1, YML131W, NDI1, YML119W, ATR1, ISF1, ADH3, DDR48, MMT1, LIP1, RPD3, RHO5, RPS3, TCB2, CSS3, IMA2, HXT11, GRE2, DDR2,
YOR019W, STD1, RSB1, CYT1, GAC1, WTM1, YOR302W, CPA1, SPS4, SFG1, TYE7, FRE3, FIT2, SET6, ALD6, YPR015C, YPR063C, ROX1, GDB1, YAL037W, ECM13, YBL029C-A, YBL029W, DSF2, FLR1,
YBR053C, YRO2, BET4, MAD2, VPS53, YGL007C-A, YGL006W-A, YGR035W-A, YLL006W-A, YAL037C-A, YLR412C-A

Chip-on-chip (direct evidence; Tan 2008, PMID 18287073). Strain S288c. Condition: SC medium + CDDP (cis-diamminedichloroplatinum ). Genes bound (50):
YBR116C, SSE2, VVS1, STP4, GPM2, PST2, HSP31, CEM1, HSP12, BNA6, ARO2, ARO5, LEU1, NQM1, CTT1, YGR201C, SOL4, GND2, YHR033W, YHR138C, OM45, GTT1, ASG7, NCA3, RPS4A,
PIR3, MCR1, PLN1, FMP46, MTD1, SHM2, SYM1, YLR297W, ADE13, MSC1, ARG7, YMR090W, ALD3, GCV2, YMR196W, NNR1, EGO4, HPF1, ARG1, ADE2, RDL1, SFG1, GCV3, ADE1, HSP26

ChIP (direct evidence; Venters 2009, PMID 19124666). Strain S288c. Genes bound (185):
MED8, BEM1, ERV15, MTC4, POF1, RHB1, WHI4, GDH2, NHP2, RPL35A, RGT2, SRF1, YDL129W, SIR2, NAT1, YDR042C, LCB2, AIM7, VPS41, EBS1, UME6, YDR249C, ZIP1, MCM21, SEM1,
YPR1, XRS2, YHP1, STP1, SLD5, SEC20, FPR2, AVT2, IES6, GTA1, RAD23, YEL025C, PMP2, GTT3, RPL34A, RGI1, SPI1, TOG1, RGD2, YFL012W, VTC2, YFR035C, RTF1, GTS1, YGR035C,
RSC1, MRPL25, PEX35, RNR4, MPC3, RIE1, MAL13, COS6, YHK8, FSH1, PAN5, KIC1, CIA2, RTT107, ROF1, YHR210C, IMA3, RHO3, PRM5, YIL067C, VHR1, SSM4, MNT3, IMA4, HXT9,
YJL218W, YJL193W, PFD1, TOH1, NIT2, TPH3, SPC1, CPR7, NMD5, BAT2, MDH1, PHD1, YPT52, AQY2, LMO1, GAL2, CDC25, TAD3, NMA1, VRP1, YLR345W, REH1, CTR3, URA4, LEU3,
YLR460C, YML119W, ATR1, MDM1, CUE4, GIM5, FPY1, SPT21, FAA4, ATR2, MRPL33, SCW10, SIN4, ATG4, MPF1, MLS1, TCB2, SUN4, PUB1, LRO1, NOG2, BSC5, IMA2, HXT11, GRE2,
PPM2, MAM3, COQ10, UTP23, HSP10, DFG16, STD1, RAS1, RPT5, RTC5, DED1, TPO4, HEM4, SFG1, YOR389W, YPL277C, YPL257W, TPK2, RNY1, RLM1, ASR1, HDA3, BDH2, ACS1, DEP1,
YAT1, YBL111C, GPI18, OLA1, HMT1, PRY1, YBL005W-B, YDR098C-B, YDR098C-A, YER160C, YER138C, YER159C-A, YER188C-A, YGR161C-D, YGR027W-B, YJR027W, YKL096C-B, YLR157C-A, YLR256W-A, YOL097W-A, YOR032W-A, YOR142W-B, YPL257W-B, YPR158C-D, YDR210W-B,
YDR261C-D, YDR261W-B, YFL002W-B, YGR161W-B, YHR214C-E, YLR410W-B, YMR051C, YOR192C-B, YPR158W-B, YBL100W-B

Chip-on-chip (direct evidence; Ni 2009, PMID 19487574). Strain S288c. Condition: SD medium. Genes bound (702):
TDA8, YAL064W, FLO9, PHO3, FES1, IML3, AIM3, CYC8, TKL2, TEF2, YBR138C, ATG42, ADH5, ICS2, EHT1, DUR12, PYC2, AAG1, VBA2, PCA1, PHO89, MAL32, PAU24, KTA1, SPS22,
POF1, HBN1, AGP1, RVS161, CTO1, RBP95, CWH43, MAK32, HSP30, PWP2, SED4, ATG15, YCR101C, YCR102C, SOR2, HXT15, YPD1, PRR2, HEM3, RTN2, TRM8, DLD2, DLD1, PAR32, GLT1,
UGA3, UGX2, SFA1, ARF2, YDL129W, VCX1, PSA1, STP4, MTF2, NAT1, BSC1, MRX9, GPD1, MCD1, GAL3, REG1, ENA1, RSM10, NRG1, IPT1, SNF11, SED1, VTC5, MRX16, YCF1,
SEC7, CPP2, CRF1, SNU56, AMD2, YAP6, YDR262W, RNH202, SUR2, PRO1, CFT1, RSC3, PFU1, PMT7, GIC2, YDR338C, HXT7, HXT6, TRP4, YPR1, ERD1, PPM1, PPZ2, APT2, PEX29,
DIG2, PSP1, GNP1, SMT3, EMI2, GRH1, AGE1, HLR1, HSP31, FIT1, STL1, DLD3, DSF1, HXT13, CAN1, NPR2, SOM1, PCM1, SDD1, HAT2, MAK10, AFG1, PAU2, GLY1, IES6,
UTR2, CYC7, UTR4, UTR5, HYP2, PMP2, GTT3, MIT1, YEA6, MNN1, SBH2, MIG3, ZRG8, ACA1, CAJ1, TPA1, VHR2, RGI1, ALD5, RPS24A, SSA4, COX15, MAG1, DDI1, PEA2,
SPI1, YER158C, CCA1, TOG1, PUG1, YFL051C, ACT1, AGX1, IES1, YFL012W, VTC2, MSH4, LSB3, CDC14, PTR3, OSW7, SAP155, RET2, RPN12, HXK1, PAU11, HXK2, MIG2, KEX1, DSD1,
TOS3, RAD54, SUT1, RCK1, ARI1, MON1, RPS2, ERV14, PRM8, PNC1, VIR1, PDR1, ERG4, SEC9, NMA2, RPS25A, MSP1, POP6, IMO32, ERG25, YGR067C, CLB1, YGR117C, RPS23A, YGR122W,
LSB1, TPO2, CBF2, RTS3, TIF4631, MSM1, ATF2, RNR4, HIP1, PCT1, YCH1, CRM1, SMI1, BNS1, PHO81, YHB1, SPG1, KEL2, PFK1, RIE1, ENO1, COQ6, GND2, TNA1, SCW4,
MAL11, MAL12, PAU12, PAU13, DFP4, CBP2, MUP3, SBP1, OCA5, WSC4, LAG1, HSE1, TIM10, ERG11, TDA3, RPL27A, YHR022C, YHI9, KSP1, SAM35, RTC3, HXT4, HXT1, FUR1, SPS100,
YHR140W, ROF1, STB5, OYE2, GND1, SSP1, PFS1, SCH9, SKN7, YHR210C, PAU14, IMA3, CSS1, YIL168W, NIT1, SUC2, FKH1, ASG1, SIM1, POG1, RPI1, PRM5, HIS5, NUP159, SEC24,
YIL108W, RGI2, PIG2, PDR11, TIR3, EST3, SGN1, PAU15, PAU1, IMA4, HXT9, IMA5, HXT8, ELO1, CDC6, TPK1, JJJ2, FMP33, RPS21B, LCB3, URA2, NCA3, ASF1, YJL107C, SET4,
GSH1, LSB6, APS3, CCT8, AVT1, MRX12, MHO1, TDH2, CAL4, GPI14, ILV3, BNA1, POL32, ANB1, CYC1, HIT1, MNN14, HAM1, LIA1, ACF4, STE18, IME1, VPS25, URA8, RSM7,
YJR115W, IBA57, RSF2, NMD5, RPS4A, HMS2, YJR154W, HXT16, SOR1, PAU16, COS9, STE6, CBT1, PTK1, FAT3, FAS1, KKQ8, PIR1, PGM1, KTI12, YKL107W, APE1, HSL1, STB6, NUP100,
YNK1, FBA1, ASK1, SFK1, PHD1, IXR1, MAE1, TFA1, MET14, KAE1, SHB17, MRS4, TFA2, LAS1, OAF3, CCP1, GPT2, SIS2, AIM29, PTR2, FLO10, PAU18, GTT2, YCT1, YLL054C,
PUF3, YEH1, COX17, DRS1, MMM1, SSK1, NSE1, ADE16, SMF3, MLH2, PAU23, PDC1, BUD20, RPL10, GAL2, EMP70, ALT1, XDJ1, ERG27, YLR108C, AHP1, HOG1, YPS3, RNH203, EMG1,
ECM22, NDL1, GSY2, ATP14, YHC1, ECM38, MET17, ACO1, STT4, UBC12, CDC25, NMA1, MID2, RPS25B, NUP2, VRP1, RPP0, FKS1, CIS1, RPS22B, STE23, BDF1, DUS3, SFP1, ATG23,
IMD3, YLR460C, YML131W, TUB3, PHO84, GTR1, NDI1, YML119W, ATR1, RPM2, GIS4, MIX17, PLB1, HXT2, CLU1, ERG5, SOK2, CCS1, ARA2, ARG80, PDS5, YMR084W, LAF1, ERG29, GID8,
GAT2, RPL13B, RPS16A, NDE1, SWP1, DNF3, MSS11, DDR48, MMT1, ICY1, PFK2, YMR206W, YMR209C, ERG8, GFD1, TPS3, YMR262W, YMR265C, RSN1, ATR2, RIT1, LCB1, PRC1, LIP1, SCW10,
FKS3, PSE1, FET4, EMW1, RFA2, PCL1, CUS2, WSC2, POP3, NAR1, LAP3, PPN2, YNL194C, YNL193W, RPS3, YGP1, MFA2, MPF1, YNL108C, YAF9, TCB2, SUN4, ARP5, EGO4, FRE4,
DSE4, BSC5, YNR071C, HXT17, MAN2, PAU20, CSS3, IMA2, HXT11, GRE2, PFK27, ALR1, MDH2, TRM13, MCH4, MSN1, ZEO1, NDJ1, ITR2, PHM7, IRA2, MAM3, GPD2, DDR2, YOL014W,
AUS1, YOR019W, CIN5, HMS1, STD1, RSB1, YOR062C, RPL3, YNG1, CYT1, RIO1, GCY1, ADE2, PNS1, ALE1, HEM15, GAC1, DCI1, LAS17, GSP2, YOR186W, RPB8, WTM1, ENV9, SRL1,
MOD5, PLP2, MBF1, BUD7, YOR302W, MCH5, SFG1, HSH49, SNC2, PDR10, REV1, GDH1, YOR385W, YPL277C, DIP5, TYW1, PGC1, HRR25, TPK2, GUP2, RTT10, CTI6, CBC2, OYE3, DAP1,
BEM4, CDC60, NOP53, KES1, POC4, RPL33A, FRK1, GIP3, ISU1, PEX25, CAR1, EEB1, GLR1, RPS6A, GCR1, BTS1, ALD6, LCL1, VTC3, CTF19, IRC15, SWI1, HAL1, SUT2, RPA135,
MRX21, YPR015C, CCL1, ATH1, GLN1, YPR063C, ROX1, TKL1, YPR127W, NAT3, RPS23B, KAR3, RRP15, NOC4, ASN1, NCE102, PIN3, TPO3, TDA6, KRE6, GPH1, GDB1, AQY1, CLN3, CDC19,
YAL037W, SSA1, EFB1, YAR061W, PHO11, PKC1, RTG3, SFT2, FUI1, PRE7, RIB1, HEK2, YBL029C-A, YBL029W, YBL028C, RPL19B, HTA2, HTB2, DSF2, FLR1, OLA1, YRO2, TIP1, BAP2, HSP26,
SPT7, TEC1, YBR085C-A, IML2, IKS1, CHM7, UBX6, MHP1, VPS53, ECM19, YPL276W, YBL005W-B, YDR170W-A, YDR261C-C, YDR316W-B, YDR316W-A, LYS20, YER053C-A, YFL002W-A, YGR161C-D, YGR027W-B, YGR027W-A, YGR161C-C, YIL171W, YJR027W,
YJR026W, YLR227W-B, YLR227W-A, YML045W, YNL284C-A, YNL284C-B, YOL103W-B, YOL103W-A, HXT12, MIP6, YOR142W-B, YOR142W-A, YPL257W-A, YPL257W-B, YPR158C-D, YPR158C-C, YPR158W-A, YBL005W-A, YBR012W-A, AAP1, YBR012W-B, YDR261C-D, YFL002W-B, YHR214C-B, YHR214C-C,
YML045W-A, YPR158W-B

Chip-on-chip (direct evidence; Ni 2009, PMID 19487574). Strain S288c. Condition: SD medium + NaCl 0,6M. Genes bound (702):
TDA8, YAL064W, FLO9, PHO3, FES1, IML3, AIM3, CYC8, TKL2, TEF2, YBR138C, ATG42, ADH5, ICS2, EHT1, DUR12, PYC2, AAG1, VBA2, PCA1, PHO89, MAL32, PAU24, KTA1, SPS22,
POF1, HBN1, AGP1, RVS161, CTO1, RBP95, CWH43, MAK32, HSP30, PWP2, SED4, ATG15, YCR101C, YCR102C, SOR2, HXT15, YPD1, PRR2, HEM3, RTN2, TRM8, DLD2, DLD1, PAR32, GLT1,
UGA3, UGX2, SFA1, ARF2, YDL129W, VCX1, PSA1, STP4, MTF2, NAT1, BSC1, MRX9, GPD1, MCD1, GAL3, REG1, ENA1, RSM10, NRG1, IPT1, SNF11, SED1, VTC5, MRX16, YCF1,
SEC7, CPP2, CRF1, SNU56, AMD2, YAP6, YDR262W, RNH202, SUR2, PRO1, CFT1, RSC3, PFU1, PMT7, GIC2, YDR338C, HXT7, HXT6, TRP4, YPR1, ERD1, PPM1, PPZ2, APT2, PEX29,
DIG2, PSP1, GNP1, SMT3, EMI2, GRH1, AGE1, HLR1, HSP31, FIT1, STL1, DLD3, DSF1, HXT13, CAN1, NPR2, SOM1, PCM1, SDD1, HAT2, MAK10, AFG1, PAU2, GLY1, IES6,
UTR2, CYC7, UTR4, UTR5, HYP2, PMP2, GTT3, MIT1, YEA6, MNN1, SBH2, MIG3, ZRG8, ACA1, CAJ1, TPA1, VHR2, RGI1, ALD5, RPS24A, SSA4, COX15, MAG1, DDI1, PEA2,
SPI1, YER158C, CCA1, TOG1, PUG1, YFL051C, ACT1, AGX1, IES1, YFL012W, VTC2, MSH4, LSB3, CDC14, PTR3, OSW7, SAP155, RET2, RPN12, HXK1, PAU11, HXK2, MIG2, KEX1, DSD1,
TOS3, RAD54, SUT1, RCK1, ARI1, MON1, RPS2, ERV14, PRM8, PNC1, VIR1, PDR1, ERG4, SEC9, NMA2, RPS25A, MSP1, POP6, IMO32, ERG25, YGR067C, CLB1, YGR117C, RPS23A, YGR122W,
LSB1, TPO2, CBF2, RTS3, TIF4631, MSM1, ATF2, RNR4, HIP1, PCT1, YCH1, CRM1, SMI1, BNS1, PHO81, YHB1, SPG1, KEL2, PFK1, RIE1, ENO1, COQ6, GND2, TNA1, SCW4,
MAL11, MAL12, PAU12, PAU13, DFP4, CBP2, MUP3, SBP1, OCA5, WSC4, LAG1, HSE1, TIM10, ERG11, TDA3, RPL27A, YHR022C, YHI9, KSP1, SAM35, RTC3, HXT4, HXT1, FUR1, SPS100,
YHR140W, ROF1, STB5, OYE2, GND1, SSP1, PFS1, SCH9, SKN7, YHR210C, PAU14, IMA3, CSS1, YIL168W, NIT1, SUC2, FKH1, ASG1, SIM1, POG1, RPI1, PRM5, HIS5, NUP159, SEC24,
YIL108W, RGI2, PIG2, PDR11, TIR3, EST3, SGN1, PAU15, PAU1, IMA4, HXT9, IMA5, HXT8, ELO1, CDC6, TPK1, JJJ2, FMP33, RPS21B, LCB3, URA2, NCA3, ASF1, YJL107C, SET4,
GSH1, LSB6, APS3, CCT8, AVT1, MRX12, MHO1, TDH2, CAL4, GPI14, ILV3, BNA1, POL32, ANB1, CYC1, HIT1, MNN14, HAM1, LIA1, ACF4, STE18, IME1, VPS25, URA8, RSM7,
YJR115W, IBA57, RSF2, NMD5, RPS4A, HMS2, YJR154W, HXT16, SOR1, PAU16, COS9, STE6, CBT1, PTK1, FAT3, FAS1, KKQ8, PIR1, PGM1, KTI12, YKL107W, APE1, HSL1, STB6, NUP100,
YNK1, FBA1, ASK1, SFK1, PHD1, IXR1, MAE1, TFA1, MET14, KAE1, SHB17, MRS4, TFA2, LAS1, OAF3, CCP1, GPT2, SIS2, AIM29, PTR2, FLO10, PAU18, GTT2, YCT1, YLL054C,
PUF3, YEH1, COX17, DRS1, MMM1, SSK1, NSE1, ADE16, SMF3, MLH2, PAU23, PDC1, BUD20, RPL10, GAL2, EMP70, ALT1, XDJ1, ERG27, YLR108C, AHP1, HOG1, YPS3, RNH203, EMG1,
ECM22, NDL1, GSY2, ATP14, YHC1, ECM38, MET17, ACO1, STT4, UBC12, CDC25, NMA1, MID2, RPS25B, NUP2, VRP1, RPP0, FKS1, CIS1, RPS22B, STE23, BDF1, DUS3, SFP1, ATG23,
IMD3, YLR460C, YML131W, TUB3, PHO84, GTR1, NDI1, YML119W, ATR1, RPM2, GIS4, MIX17, PLB1, HXT2, CLU1, ERG5, SOK2, CCS1, ARA2, ARG80, PDS5, YMR084W, LAF1, ERG29, GID8,
GAT2, RPL13B, RPS16A, NDE1, SWP1, DNF3, MSS11, DDR48, MMT1, ICY1, PFK2, YMR206W, YMR209C, ERG8, GFD1, TPS3, YMR262W, YMR265C, RSN1, ATR2, RIT1, LCB1, PRC1, LIP1, SCW10,
FKS3, PSE1, FET4, EMW1, RFA2, PCL1, CUS2, WSC2, POP3, NAR1, LAP3, PPN2, YNL194C, YNL193W, RPS3, YGP1, MFA2, MPF1, YNL108C, YAF9, TCB2, SUN4, ARP5, EGO4, FRE4,
DSE4, BSC5, YNR071C, HXT17, MAN2, PAU20, CSS3, IMA2, HXT11, GRE2, PFK27, ALR1, MDH2, TRM13, MCH4, MSN1, ZEO1, NDJ1, ITR2, PHM7, IRA2, MAM3, GPD2, DDR2, YOL014W,
AUS1, YOR019W, CIN5, HMS1, STD1, RSB1, YOR062C, RPL3, YNG1, CYT1, RIO1, GCY1, ADE2, PNS1, ALE1, HEM15, GAC1, DCI1, LAS17, GSP2, YOR186W, RPB8, WTM1, ENV9, SRL1,
MOD5, PLP2, MBF1, BUD7, YOR302W, MCH5, SFG1, HSH49, SNC2, PDR10, REV1, GDH1, YOR385W, YPL277C, DIP5, TYW1, PGC1, HRR25, TPK2, GUP2, RTT10, CTI6, CBC2, OYE3, DAP1,
BEM4, CDC60, NOP53, KES1, POC4, RPL33A, FRK1, GIP3, ISU1, PEX25, CAR1, EEB1, GLR1, RPS6A, GCR1, BTS1, ALD6, LCL1, VTC3, CTF19, IRC15, SWI1, HAL1, SUT2, RPA135,
MRX21, YPR015C, CCL1, ATH1, GLN1, YPR063C, ROX1, TKL1, YPR127W, NAT3, RPS23B, KAR3, RRP15, NOC4, ASN1, NCE102, PIN3, TPO3, TDA6, KRE6, GPH1, GDB1, AQY1, CLN3, CDC19,
YAL037W, SSA1, EFB1, YAR061W, PHO11, PKC1, RTG3, SFT2, FUI1, PRE7, RIB1, HEK2, YBL029C-A, YBL029W, YBL028C, RPL19B, HTA2, HTB2, DSF2, FLR1, OLA1, YRO2, TIP1, BAP2, HSP26,
SPT7, TEC1, YBR085C-A, IML2, IKS1, CHM7, UBX6, MHP1, VPS53, ECM19, YPL276W, YBL005W-B, YDR170W-A, YDR261C-C, YDR316W-B, YDR316W-A, LYS20, YER053C-A, YFL002W-A, YGR161C-D, YGR027W-B, YGR027W-A, YGR161C-C, YIL171W, YJR027W,
YJR026W, YLR227W-B, YLR227W-A, YML045W, YNL284C-A, YNL284C-B, YOL103W-B, YOL103W-A, HXT12, MIP6, YOR142W-B, YOR142W-A, YPL257W-A, YPL257W-B, YPR158C-D, YPR158C-C, YPR158W-A, YBL005W-A, YBR012W-A, AAP1, YBR012W-B, YDR261C-D, YFL002W-B, YHR214C-B, YHR214C-C,
YML045W-A, YPR158W-B

ChIP-exo (direct evidence; Rossi 2021, PMID 33692541). Strain BY4741. Condition: YPD medium, 25.C. Genes bound (409):
CYC8, TEF2, ICS2, EHT1, FZO1, DUR12, PCA1, PHO89, PAU24, POF1, EMC1, HBN1, AGP1, ADY2, YCR022C, BUD23, ARE1, MSH3, GLT1, UGA3, SFA1, YDL129W, PRM7, BSC1, NHP10,
GAL3, SNQ2, LYS14, ENA5, ENA2, YDR042C, RAD55, SED1, SLU7, YAP6, SWM1, PRO1, ARO10, APT2, SSN2, DIG2, SPG3, PSP1, GMC1, GNP1, SMT3, HSP31, FIT1, AFG1, GLY1,
IES6, ANP1, UTR5, HYP2, PMP2, GTT3, GLC3, MIT1, YEA6, MIG3, ARB1, PHM8, KRE29, HVG1, SPO73, ALD5, RPS8B, LSM5, SPI1, YER158C, BUR6, ZNF1, IGD1, FAB1, HIS2,
MET10, QCR6, PHO4, YGL260W, FZF1, HXK2, GUS1, MDS3, TOS8, HSF1, BRP1, PMC1, COG7, NMA2, IMO32, YGR035C, CAX4, ERG25, YGR067C, ART5, ENV11, ASK10, ESP1, CLB1, CAF130,
THI4, NAT2, MSM1, YIP1, ATF2, RNR4, HIP1, TDH3, PDX1, SKI6, PCT1, YCH1, ADE3, SMI1, MPC3, MGA1, RIE1, SCW4, UPA1, PAU12, YHL042W, RPL8A, OCA5, WSC4, SNF6,
ERG11, YHK8, FSH1, HXT4, LIN1, REC104, FMO1, OYE2, PHO12, PAU14, IMA3, FKH1, ASG1, POG1, YIL108W, SPO22, RNR3, RGI2, VHR1, PIG2, SGN1, PAN1, FLO11, YIR020C, PAU1,
IMA4, HXT9, IMA5, ASG7, DAS1, LCB3, SET4, GSH1, LSB6, YJL028W, YJL027C, MRX12, SAG1, CAL4, ACF4, STE18, EMC2, URA8, RSM7, YJR115W, EFM3, MNS1, NMD5, SGM1, RPS4A,
YJR146W, HMS2, BAT2, HXT16, STE6, LOT5, FAS1, LTV1, RMA1, SLD2, YKL107W, YKL106C-A, GFA1, APE1, YJU2, MIF2, STB6, MMO1, PHD1, NFU1, TFA1, YKR041W, UTH1, KTR2, FLO10,
PAU18, YLL054C, YLL053C, AQY2, FRE6, MMM1, YLR001C, YLR031W, RAD5, SMF3, MLH2, STU2, BUD20, RPL10, GAL2, ARP6, SUL2, YLR108C, AHP1, CCW12, HOG1, YPS3, YLR122C, SLS1, RRN5,
YLR156W, YLR159W, NMT1, RPS28B, NEJ1, YLR278C, CDC25, MID2, VRP1, CIS1, STE11, NMD4, VAC14, BER1, CNA1, YML131W, COX14, MSC1, ERG13, PGA3, TUB3, PHO84, YML119W, NAB6, ATR1,
YPT7, PLB1, HXT2, SOK2, CCS1, SUB1, STB2, SOV1, NAM7, YMR082C, YMR090W, GID8, RPL13B, RPS16A, MMT1, CIK1, YMR209C, MGL2, ERG8, COA6, FAA4, YMR265C, RSN1, PPA2, PRP24,
PRM15, RIT1, ELP6, FET4, RPD3, PEX6, DAL82, EMW1, WSC2, SIN4, MGS1, PPN2, RPS3, MRPL22, APC1, YNL146W, MFA2, LEU4, TOP2, TCB2, YNL040W, PRP2, YNR065C, YNR066C, HXT17,
MAN2, COS10, PAU6, HXT11, GRE2, MED7, RRI2, MSN1, SHR5, ZEO1, YOL075C, MAM3, DDR2, TIR2, PET127, YOR019W, DDL1, AHC1, CIN5, YOR029W, DBP5, STD1, RSB1, GYP1, MDM32,
SPP2, RPB8, WTM2, WTM1, ENV9, SRL1, MOD5, RAX1, YOR302W, CPA1, HSH49, ALD4, FRE3, FRE5, YOR385W, YOR389W, YPL277C, IQG1, CET1, ALG5, SET6, MLH3, KES1, YPL071C, ALD6,
VTC3, CTF19, CIT3, YPR015C, GLN1, VMA13, YPR064W, ROX1, TEF1, AXL1, YPR127W, KAR3, RRP15, NCE102, AQY1, HPA2, CDC19, YAL037W, SSA1, EFB1, VPS8, PHO11, PRX1, COR1, YBL044W,
ECM13, YBL029C-A, DSF2, FLR1, YRO2, TAT1, ALG14, YBR071W, SLM4, TEC1, SRS2, ICS3, NET1, VPS53, NFT1, YKR104W, YAL067W-A, YBR200W-A, YGL006W-A, YGR035W-A, YLR156C-A, YLL006W-A, YLR264C-A, AMK1, SPO24,
MNC1, YJL077W-B, AAP1, YGR161W-C, YHR214C-E, YLR159C-A, FMP49, MIN7, YJL077W-A

Northern blot - wt vs TF mutant (indirect evidence; Nevitt 2004, PMID 14680476). Strain S288c. Condition: Osmotic stress. Genes positively regulated (3):
GPP2, GCY1, DCS2

RT-PCR - wt vs TF mutant (indirect evidence; Nevitt 2004, PMID 14680476). Strain S288c. Condition: Osmotic stress. Genes positively regulated (3):
GPP2, GCY1, DCS2

Microarray analysis - wt vs TF mutant (indirect evidence; Capaldi 2008, PMID 18931682). Strain S288c. Condition: YPD medium + 0,4M KCl (salt stress). Genes negatively regulated (1):
SAG1

Microarray analysis - wt vs TF mutant (indirect evidence; Reimand 2010, PMID 20385592). Strain S288c. Condition: YPD medium; mid-log phase. Genes negatively regulated (2):
YML094C-A, ABP140

Microarray analysis - wt vs TF mutant (indirect evidence; Reimand 2010, PMID 20385592). Strain S288c. Condition: YPD medium; mid-log phase. Genes positively regulated (1):
YML057C-A

Luciferase - wt vs TF mutant (indirect evidence; Rietzschel 2015, PMID 25368382). Strain S288c. Condition: Cells were grown for 12h in SD medium supplemented with 1mM FeCl2. The luciferase activities were determined and normalized to protein concentration. Cells harboring the empty vector served as a control. Luciferase activities were determined in DELTAyap5 cells harboring plasmids pCCC1-LUX (CCC1 promoter) or pYRE-LUX (hybrid promoter that consists of the two YREs of the CCC1 promoter and the LEU1 cor. Genes positively regulated (1):
CCC1

RT-PCR - wt vs TF mutant (indirect evidence; Fu 2015, PMID 25572496). Strain S288c. Condition: Mid-log phase cultures were inoculated for 45 min. Genes positively regulated (1):
GPD1

Microarray analysis - wt vs TF mutant (indirect evidence; Capaldi 2008, PMID 18931682). Strain S288c. Condition: YPD medium + 0,4M KCl (salt stress). Genes positively regulated (680):
YAL064W, VID24, YBR116C, TKL2, TPS1, RTC2, YSW1, SSE2, PCH2, KTR4, YBR209W, YBR224W, YBR225W, PRP5, VVS1, SPO23, MRPS5, MIC12, SDH8, BIT2, HSM3, SAF1, HAB1, APE3, SUL1,
MAL31, HMLALPHA2, PEX34, YCL042W, GRX1, SAT4, ADY2, ADP1, POL4, BPH1, SNT1, MATALPHA2, IMG1, TAH1, TVS1, RAD18, ERS1, HMRA2, GYP7, FMP45, RRI1, RTN2, YDL199C, ASF2, YDL196W,
SNF3, MRX19, GID12, DLD1, SCM3, NUP84, YDL114W, KIN28, POL3, SNU23, NDE2, RPP1A, YDL057W, MBP1, GPR1, DIA3, GPM2, ATP16, NTH1, SNQ2, MLG1, MIX14, LYS14, CPP3, YDR042C,
NRG1, DET1, UBC5, OCA6, FMP16, TPS2, TFB5, AFR1, SLU7, YDR094W, GIS1, SPO71, PDS1, FIN1, RUB1, NUM1, CTH1, HSP42, CSN9, MFB1, CRF1, VHS1, YAP6, DIN7, PEX10,
MTH1, PIB1, RAD34, ATP22, BCS1, ARO10, COI1, SHE9, MRP20, PDR15, SNX41, TSA2, CWC21, LCD1, PLM2, SMT3, QCR7, APA2, HSP31, STL1, YDR543C, SOM1, SDD1, RML2, FRD1,
CYC7, MCM3, RIP1, PRP22, RPN3, SMB1, ZRG8, EDC2, YEN1, RSM18, PIC2, RRT13, DOT6, TSC11, SHC1, UBP9, SSA4, YER121W, RTR1, LSM5, UBP3, COG3, YER158C, GCG1, BMH1,
DMC1, PUG1, SNZ3, AGX1, YFL019C, IES1, YPI1, UBP6, MIC19, FAB1, ULI1, ECO1, CDC26, IRC5, ZIP2, EDC1, SPT16, POX1, YGL199C, COX13, MND1, PMR1, RAD54, RCK1, ARI1,
PEX14, HUL5, PCL10, ITC1, MET13, MON1, CUE3, VPS73, YGK1, USE1, YGL088W, YGL081W, HSF1, PKP2, GEP7, RIM8, OCH1, AGA2, JAC1, MPO1, STF2, EAT1, UGA1, IMO32, NQM1,
TFC4, YGR050C, FMP48, GID10, ROM1, PDC6, PCP1, GTF1, CLB6, YGR127W, FHN1, BTN2, SKN1, YGR153W, CBP4, YGR182C, RSM27, HSV2, AMA1, BNS1, MPC3, GND2, RAD2, RTT102, ZUO1,
MUP3, SBP1, SPO11, DUR3, YHL008C, MYO1, ERG7, LAM4, HXT5, SBE22, YPT35, COX23, TOM71, SPS100, YHR139C-A, RPC10, REC104, TDA11, PEX18, DNA2, SPC97, YHR180W, EGD2, NVJ1, SCH9,
SOA1, POT1, GUT2, NDC80, OM45, FLX1, SDP1, XBP1, SGA1, FMC1, YIL089W, YIL086C, RCI37, SPO22, YIL059C, RGI2, VHR1, EMA17, VID28, NAS2, YIA6, INP51, MPH1, PAN1, MSL1,
VLD1, RPR2, MND2, DAL4, DAL3, YIR043C, NCE101, ECM25, MBB1, GON7, YJL182C, YJL175W, QCR8, HAL5, YJL163C, FMP33, PIR5, ROQ1, YAK1, AIM23, PRM10, YJL107C, IME2, MEF2, GSH1,
LSB6, MAD3, AVT1, POL31, REC107, HUL4, SSC1, ISY1, RAD7, APS2, MIR1, SFC1, YJR096W, ABM1, IBA57, RSF2, MET5, YJR154W, MNN4, PXA2, FAT3, YKL162C-A, YKL162C, RSM22, NNR2,
SDH3, MRPL31, RCI50, SSH4, YKL123W, SRP21, HSL1, YJU3, MBR1, BUD2, SRX1, MDH1, YNK1, BLI1, ASK1, CSE4, AIM26, UGP1, GPX1, CDC16, MEH1, HEL1, SPO14, GLG1, CCP1,
AIM29, YKR075C, OMA1, SRL3, ESL2, YLL065W, YLL059C, HSU1, JLP1, YCT1, RNP1, TPO1, KNS1, PSR1, SSK1, TEN1, YLR012C, SNF7, RAD5, MLO50, XYL2, RGR1, CSF1, GIS3, HRT3,
YLR111W, ACE2, SMD3, PCD1, YLR152C, RNH203, MAS1, SHH4, UPS2, IDP2, YLR177W, ATG26, MSS51, CCC1, YLR225C, YLR236C, RCK2, YLR257W, CMG1, PIG1, MCM5, SMD2, BUD6, VPS65, RPL38,
TMA10, YLR349W, ORM2, ATG33, STP3, PSY3, SMC6, ART10, COX8, BDF1, BLS1, SEN1, ECM30, DIF1, LSM3, NGK1, HMG2, YLR456W, NDI1, GIM5, YML057C-A, CYB2, AMD1, UNG1, TRM9,
YML003W, VRL1, PEX12, EIS1, MIH1, MSN2, CSM3, FAR3, STB2, BUB2, AVO2, CTF18, YMR084W, SRT1, SPG4, HFD1, EUC1, YMR114C, MGR3, SHH3, YMR122C, REC114, PSO2, FDO1, NDE1,
YMR153C-A, ATG16, CVM1, PAI3, SIP18, YMR194C-A, ICY1, YMR196W, RAD14, YMR206W, HFA1, FUS2, COA6, GAD1, GTO3, PET111, URA10, CAT8, TDA1, PRC1, DYN3, UBP15, TGL3, SNO4, ERR3,
SNZ2, BXI1, MET2, GOR1, BNI1, ALP1, BSC4, LTO1, ATG2, ZWF1, SIN4, YNL234W, IES2, SLZ1, YNL194C, CHS1, APC1, YGP1, YNL146W, YNL143C, SRV2, FPR1, YNL115C, POL1, PHO23,
YPT53, PMS1, MKS1, RNH201, YNL067W-A, YDJ1, VAC7, BOP3, NCE103, YNL034W, YNL033W, SIW14, KTR5, YNL028W, CRZ1, SSN8, YNL019C, YNL018C, PBI2, SPO1, ATO2, SWM2, PRP2, YNR014W, RCF2,
SEC12, SSK2, ABZ1, EGO4, COQ2, PET494, FPK1, YNR065C, YOL153C, YOL131W, MDH2, PAP2, INO4, YOL107W, MHF1, PHM7, IRA2, YOL079W, THP1, NUF2, INP54, CRT10, THI20, AIM39, DDR2,
RRT8, OPI10, ESC8, HRD1, PLB3, RPB11, YSP3, DNL4, AHC1, CIN5, YOR041C, WHI2, IRC23, TMC1, VHS3, YOR062C, YNG1, CDC21, TCB1, CRC1, TFC7, CEX1, BAG7, SIA1, SPP2,
ATG40, YRR1, DCS2, GAC1, IES4, PAC1, TPO4, HEM4, YOR289W, PUT4, CIN1, MNE1, MEK1, CIR2, SNX3, PRE10, FRE5, HSP32, PBI1, MDL2, PLC1, ACM1, THI21, GAL4, HSP82,
VMA11, GRE1, FMP40, PCL8, OXR1, UIP4, BEM4, KIP2, RAD53, SPP1, ODC1, DBP1, CQD1, DPC25, YPL102C, YPL077C, YPL071C, MFM1, LGE1, LEE1, SKS1, RMI1, CIP1, PDH1, YPR044C,
SEC8, BRR1, JID1, SPE3, YPR078C, MRL1, GRS2, SYT1, ISR1, TOM5, SUE1, CUR1, GPH1, MET16, HDA3, GDB1, SKI3, HPA2, FUN19, GIP4, FRT2, FUN30, PSK1, NTG1, SWC3,
RFA1, PAU7, YAR053W, RPL32, HOI1, ATG8, SSA3, SEF1, YBL065W, KIP1, MOH1, YBL044W, ECM13, ACH1, FMT1, SCT1, RCR1, GAL10, CHS2, QDR3, GIP1, AKL1, SRS2, SIP4, ALY2,
TAX4, PRY1, SDH9, SNX4, LYS20

Microarray analysis - WT vs TF Deletion (indirect evidence; Reimand 2010, PMID 20385592). Strain BY4741; S288C; R1158. Condition: Standard YPD conditions Dataset ewxtracted from The Longhorn Array Database (LAD). Transcription factor gene deletion. Genes positively regulated (328):
SEO1, YAL065C, TEF2, TPS1, ADH5, SSE2, YBR178W, PGI1, YBR220C, PCS60, YBR224W, SSH1, HMLALPHA1, YCL065W, FUS1, LEU2, ADY2, PGK1, YCR013C, YCR023C, MATALPHA1, YCR049C, ARE1, THR4, PAT1,
ABP1, RDS1, AIM6, SSB1, YDL211C, ACK1, YDL016C, GAL3, RPL4B, KCS1, PPH3, SED1, GIS1, TMS1, SSY1, SEC1, YDR187C, YDR193W, HEM1, LYS4, YDR250C, MET32, EXG2, DPL1, YDR338C,
YPS7, YDR401W, SSN2, ITR1, SAM2, HPA3, PRB1, GLY1, YEF1, URA3, GCD11, SAH1, HOM3, FCY2, DSE1, YER152C, OXA1, PDA1, YFL067W, TUB2, SAD1, YFR006W, DUG1, COS12, GUS1,
SIP2, KEX1, MPT5, MF(ALPHA)2, SDS23, STT3, CDH1, RME1, TPC1, TEL2, VMA21, MEP1, ASN2, YGR126W, CBF2, CYS4, RTS3, TYS1, CRH1, TDH3, ZPR1, ENO1, YGR259C, SCW4, BGL2,
ZUO1, MAL11, YRF1-3, PXP3, GUT1, AIM17, YLF2, ETP1, STE20, NEM1, THR1, ERC1, SSZ1, YHR112C, DMA1, COX23, EPT1, ANS1, YCK1, CHS7, DSE2, ENO2, ROF1, RGD3, GND1,
GPI16, ERG9, YHR210C, YHR213W, YHR214W, YHR214W-A, YHR219W, YIL175W, SUC2, UBP7, RRD1, YIL141W, TAO3, SIM1, POR2, SDP1, YIL102C, RCI37, CST6, LYS1, OPT1, HSP150, CIS3, YAK1, YJL135W,
SAG1, YJR037W, TAH11, OSM1, TDA4, STE24, ATP2, PMT4, YJR146W, BAT2, DAN4, MIA40, STE3, YKL177W, ZRT3, PIR1, PIR3, YKL147C, AVT3, RMA1, YKL131W, PRR1, TEF4, IXR1, TOF2,
YKR012C, PRY2, KAE1, UTH1, PLN1, PTR2, POM33, DPS1, PSR1, ADE16, AFB1, YLR041W, ERG3, FRS1, ALT1, CHA4, PDC5, ACS2, YLR159W, YLR161W, YLR177W, SAM1, TUB4, THI7, YLR279W,
CTS1, EXG1, YLR302C, MET17, ACO1, MID2, YLR339C, RPP0, ELO3, YLR374C, SEC61, YLR379W, CSR1, GAG1, IMD3, MRPL4, YRF1-4, ERG13, PHO84, ATR1, ALO1, TUB1, IMD4, PLB2, MSN2,
RIM11, ATG16, MLH1, YMR196W, PFK2, GAS3, FMP42, BCH1, LCB1, KRE1, VNX1, MCK1, WSC2, PRM1, LYP1, NRD1, LAP3, WHI3, YNL190W, TDA7, INN1, MLF3, SUN4, YNL057W, SFB2,
LAP2, CRZ1, YNL019C, YNL017C, PUB1, MVD1, AGA1, PUL3, PFK27, ADH1, TOS7, SLG1, MSA1, NRT1, TGL5, LPX1, OST3, RPB2, YOR186W, SPR1, THI72, MCT1, HER1, WTM2, HES1,
SRL1, YOR248W, SLY41, FAA1, PMT3, FRT1, SCD5, PYK2, MEK1, YOR376W, AMF1, FIT2, FEX1, ERR1, ERR2, FEX2, YPL247C, FLC1, MF(ALPHA)1, MRN1, PXA1, KES1, SSU1, DIG1, PMA2,
CMR3, VMA13, SMK1, TKL1, YPR099C, KRE6, BET2, SGE1, PTA1, CYC3, FUN19, FUN26, CYS3, TFC3, YAR062W, YAR064W, YAR068W, RPL4A, TIP1, TOK1, PRY1, LAS21, TDH1, YIL171W, YIL082W-A,
LYS21, YAL069W, YIL082W

Microarray analysis - WT vs TF Deletion (indirect evidence; Reimand 2010, PMID 20385592). Strain BY4741; S288C; R1158. Condition: Standard YPD conditions Dataset ewxtracted from The Longhorn Array Database (LAD). Transcription factor gene deletion. Genes negatively regulated (332):
YBR090C, TIM12, CMD1, YSY6, SEC66, ERV15, GPX2, DUT1, SRB6, RIB5, MIC12, MRPL37, MRPL27, FYV5, GRX1, CWH36, RIM1, AHC2, YCR090C, HMRA1, YCR097W-A, NHP2, RPL35A, RPL41A, RPL35B,
RPL41B, RPS16B, RPP1A, RPL31A, UBC9, RPS29B, MRP10, ATP16, EMC10, AIM7, SSS1, RRP1, MRX14, CSN9, HTB1, HTA1, PHM6, HNT2, TIM11, FCF1, CNL1, FRQ1, ATP17, LSM6, YDR396W,
NCB2, RPS17B, RPS18A, GUK1, MFA1, RPL27B, RPL37B, SMT3, NOP16, NTF2, SBH2, MXR1, CAJ1, ISD11, ALD5, RPL23B, RPS26B, LSM5, RPL22B, STE2, MIC19, RPL29, COX13, RPS26A, RPL28,
YGL102C, MMS2, RPB9, AGA2, RPL24A, RPL30, LEU1, VMA7, THG1, RPS25A, POP6, RPL26B, ACB1, SPT4, YGR064W, RPL11B, RPS23A, RPL24B, TIM13, TRX2, RSM27, FOL2, PXR1, RPL14B, TIM10,
RPL27A, RPS27B, CUP1-1, CUP1-2, NOP10, LRP1, SPL2, RPL42B, RPC10, BAT1, AIM20, RPL40A, RPL16A, RRT14, RPS24B, APQ12, EMC5, FAF1, SNL1, BAR1, URM1, SEC11, BUD19, ATG27, QCR8,
RPS21B, ALB1, COX16, RPA12, TMH11, RPL43B, SOD1, TIM8, URA1, STE6, PEX1, YKT6, YKL169C, ELF1, RPS27A, SRP21, OAC1, UTP11, YKL069W, TOA2, MDM35, RPL14A, MRP17, RPS21A, RPL40B,
COF1, LDB18, SDO1, SNF7, COX12, TRX1, FCF2, RPL22A, BUD28, SND2, SPC3, FYV7, LCL2, SMD3, RPS31, APS1, RPL37A, YKE2, QRI5, RSA3, SSP120, TMA7, RPS28B, RPS30A, SEC72,
UBC12, YLR311C, RPL38, RPS25B, GAS2, RPL26A, DIC1, YLR349W, RPS29A, COX8, RPL31B, URA4, RPN13, TSR2, YLR456W, YML108W, PML39, GIM5, YML089C, YML084W, ATP18, CFF1, BET5, SPC2, RCF1,
RPS18B, RPS17A, MRPL39, YPT7, AIM34, UBC7, IOC4, TVP18, ABF2, SDD2, MED11, PKR1, CIN4, MRPL24, RPL36A, MRPL44, RPS10B, TRI1, TAF9, RPL20A, COX7, TIF11, MRPL33, MRPS18, RPS19B,
ATX1, GIS2, SUI1, MRX7, RPS3, RPL42A, YNL150W, PGA2, LSM7, YNL146W, SRV2, YNL114C, CYB5, NOP15, YNL089C, SWS2, TOM7, HHF2, MRP7, HUB1, RSM19, YNR068C, CSS3, NOP8, RIB4,
RRP40, RPL25, MDH2, RPS19A, ZEO1, ATP19, SDH5, RPS15, MIM1, UTP23, TSR3, HSP10, SFM1, TOM6, BUD21, OST2, RPS30B, TOA1, YOR203W, RPB10, YOR225W, ISU2, RPL33B, DFR1, TMA16,
NAT5, CDC31, RBL2, CAF20, YOR277C, RDL1, RDL2, RRP36, RPS10A, RPL20B, SNC2, SNX3, RPS12, GDH1, ATP15, YAR1, CHP1, NIP7, RTC6, DAP1, POC4, RPL33A, YPL142C, YPL071C, CWC27,
EGD1, RET3, ATP20, RPL43A, YPR044C, YPR050C, MAK3, NHP6A, YPR053C, FCY1, LTP1, ECM1, YAL045C, POP5, SNC1, MIX23, RPL32, RPL23A, YBL062W, IAI11, SEC17, YBL028C, RPL19B, LSM2, POP8,
HTA2, NTH2, HHF1, ALG14, RPL19A, LOG1, YER087C-A
